# Premithramycinone
KEGG compound C12383

Properties
* Formula: C21H18O9
* Exact mass: 414.0951
* Mol weight: 414.36

Reactions
* 4-Demethylpremithramycinone + S-Adenosyl-L-methionine <=> Premithramycinone + S-Adenosyl-L-homocysteine (R06715, EC 2.1.1.-)
* Premithramycinone + dTDP-D-olivose <=> Premithramycin A1 + dTDP (R06716, EC 2.4.1.-)

Pathways
* Biosynthesis of type II polyketide products (map01057)
* Metabolic pathways (map01100)
* Biosynthesis of secondary metabolites (map01110)

Modules
* Mithramycin biosynthesis, 4-demethylpremithramycinone => mithramycin (M00782)

Classification
* Lipids > PK  Polyketides > PK13 Aromatic polyketides > PK1312 Other aromatic polyketides

Cross-references
* PubChem: 582773
* NIKKAJI: J950.689F
